Glycolysis in Nautilia profundicola (strain ATCC BAA-1463 / DSM 18972 / AmH)

Class: Carbohydrate degradation

Sub-pathway: pyruvate from D-glyceraldehyde 3-phosphate
Step 2 of 5: Phosphoglycerate kinase, gene pgk (NAMH_0463), UniProt B9L8C3, EC 2.7.2.3
  (2R)-3-phosphoglycerate + ATP = (2R)-3-phospho-glyceroyl phosphate + ADP [RHEA:14801]
  Location: Cytoplasm
  Evidence for the pathway: by sequence model
Step 3 of 5: 2,3-bisphosphoglycerate-dependent phosphoglycerate mutase, gene gpmA (NAMH_0880), UniProt B9L9H5, EC 5.4.2.11
  (2R)-2-phosphoglycerate = (2R)-3-phosphoglycerate [RHEA:15901]
  Function: Catalyzes the interconversion of 2-phosphoglycerate and 3-phosphoglycerate.
  Evidence for the pathway: by sequence model
Step 4 of 5: Enolase, gene eno (NAMH_0277), UniProt B9L7U3, EC 4.2.1.11
  (2R)-2-phosphoglycerate = phosphoenolpyruvate + H2O [RHEA:10164]
  Cofactors: Mg(2+)
  Location: Cytoplasm. Secreted. Cell surface
  Evidence for the pathway: by sequence model
